SUMO3 (Homo sapiens): relations recorded in Comparative Toxicogenomics Database
Gene-to-gene relations here were derived automatically, often by joining two papers through a shared chemical. They need not mean that one gene acts on the other.

SUMO3 changes the state of HDAC3; NR1I2.
SUMO3 has its expression controlled by NOG [PMID 27188386].
SUMO3 is affected by (+)-catechin [PMID 24763279]; 4,4'-sulfonyldiphenol [PMID 34186270]; Arsenic [PMID 25304211]; Bisphenol B [PMID 34186270]; FR900359 [PMID 37730182]; N(alpha)-methyl-L-tryptophan [PMID 31054353]; acetylsalicylic acid [PMID 11906190]; benzo[a]pyrene [PMID 27901495]; bisphenol A [PMID 25181051, 30426790, 30816183, 30903817, 32528016, 34186270 and 1 more]; cyclosporin A [PMID 20106945, 25562108, 27989131]; dorsomorphin [PMID 27188386]; endosulfan [PMID 30426790]; hinokiflavone [PMID 28884683]; hydralazine [PMID 17183730]; methyl methanesulfonate [PMID 23649840]; phenobarbital [PMID 19159669]; rifampicin [PMID 26883953]; sodium arsenite [PMID 28595984, 34032870]; sulindac [PMID 11906190]; tert-butyl hydroperoxide [PMID 29432895]; trichostatin A [PMID 24935251, 26272509, 26883953, 27188386]; valproic acid [PMID 17183730, 19101580, 20546886, 21427059, 23179753, 25979313 and 4 more].